The Major Facilitator Superfamily (MFS) (TC 2.A.1) (part 10 of 15)

Transporter Classification Database family. Class 2: Electrochemical Potential-driven Transporters; subclass 2.A: Porters (uniporters, symporters, antiporters). Superfamily: Major Facilitator (MFS) Superfamily. 1028 transport systems.

2.A.1.16.9  Siderophore iron transporter 3, Str3 of 630 aas and 14 TMSs in a 6 + 7 + 1 TMS arrangement. It transports siderophore iron and so plays a role in iron homeostasis (Pelletier et al. 2003). It also transports heme, and the peroxiredoxin, Tpx1 (Q74887; 192 aas and 0 - 2 possible TMSs), is a binding partner of Str3 (Normant et al. 2020). Under microaerobic conditions, cells deficient in heme biosynthesis and lacking the heme receptor Shu1 exhibit poor hemin-dependent growth in the absence of Tpx1, a cytoplasmic heme binding protein. Tpx1 exhibits an equilibrium constant value of 0.26 muM for hemin. The association of Tpx1 with hemin protects hemin from degradation by H2O2, and the peroxidase activity of hemin is lowered when it is bound to Tpx1 (Normant et al. 2020).
Example: Str3 of Schizosaccharomyces pombe (Fission yeast)
Substrates: ferroheme b
Protein: str3 (Q92341) - Low affinity heme transporter str3 - Schizosaccharomyces pombe (strain 972 / ATCC 24843) (Fission yeast) - 13 TMS - Membrane / Multi-pass membrane protein

Subfamily 2.A.1.17: The Cyanate Porter (CP) Family

2.A.1.17.1  Cyanate transport system, CynT. Encoded with cyanate aminohydrolase, CynS, and carbonic anhydrase, CynX (Anderson et al. 1990; Moraes and Reithmeier 2012).
Example: CynX of E. coli [Bacteria]
Substrates: cyanate
Protein: cynX (P17583) - Cyanate transport protein CynX - Escherichia coli (strain K12) - 11 TMS - Cell inner membrane / Multi-pass membrane protein
PMIDs: 3049588, 9278503, 16738553, 15919996
Pfam: PF07690

2.A.1.17.2  Glucose transporter, OEOE_0819. Does not transport fructose (Kim et al., 2011)
Example: OEOE_0819 of Oenococcus onei (Q04FN1) [Firmicutes]
Substrates: glucose, glucose
Protein: Q04FN1 - Cyanate permease - Oenococcus oeni (strain BAA-331 / PSU-1) - 12 TMS
PMIDs: 17030793
Pfam: PF07690

2.A.1.17.3  Inner membrane transport protein, NimT or YeaN of 393 aas and 12 TMSs. It exports 2-nitroimidazole from the cytoplasm, confering resistance to this anitbiotic, and transcription of this gene as well as NimO, within the same operon, is regulated by the repressor, NimR (YeaM) (Ogasawara et al. 2015).
Example: NimT or YeaN of Escherichia coli [Bacteria]
Substrates: 2-nitroimidazole
Protein: nimT (P76242) - 2-nitroimidazole transporter - Escherichia coli (strain K12) - 12 TMS - Cell inner membrane / Multi-pass membrane protein
PMIDs: 9097040, 9278503, 16738553, 15919996
Pfam: PF07690

2.A.1.17.4  MFS porter of 390 aas and 12 TMSs
Example: MFS porter of Campylobacter peloridis
Protein: WP_044598960.1 - MFS transporter - Campylobacter peloridis - 12 TMS

Subfamily 2.A.1.18: The Polyol Porter (PP) Family

2.A.1.18.1  D-Arabinitol:H+ symporter of 425 aas and 12 TMSs, DalT (Heuel et al. 1997; Heuel et al. 1998).
Example: DalT of Klebsiella pneumoniae [Bacteria]
Substrates: hydron, D-arabinitol
Protein: dalT (O52718) - D-arabinitol transporter - Klebsiella pneumoniae - 12 TMS - Cell membrane / Multi-pass membrane protein
PMIDs: 9324246
Pfam: PF07690

2.A.1.18.2  Ribitol:H+ symporter of 427 aas and 12 TMSs, RbtT (Heuel et al. 1997; Heuel et al. 1998).
Example: RbtT of Klebsiella pneumoniae [Bacteria]
Substrates: hydron, ribitol
Protein: rbtT (O52717) - Ribitol transporter - Klebsiella pneumoniae - 12 TMS - Cell membrane / Multi-pass membrane protein
PMIDs: 9324246
Pfam: PF07690

2.A.1.18.3  Alpha-ketoglutarate permease of 435 aas and 12 TMSs (Gomez and Cutting 1997).
Example: CsbX of Bacillus subtilis [Bacilli]
Substrates: 2-oxoglutarate(2-)
Protein: csbX (O05390) - Alpha-ketoglutarate permease - Bacillus subtilis (strain 168) - 12 TMS - Cell membrane / Multi-pass membrane protein
PMIDs: 9025289, 9384377, 19383706, 9099855
Pfam: PF07690

Subfamily 2.A.1.19: The Organic Cation Transporter (OCT) Family (The SLC22A family including OCT1-3, OCTN1-3 and OAT1-5 of H. sapiens)

2.A.1.19.1  The basolateral multivalent, potential-sensitive, organic cation (tetramethyl-ammonium; N'-methylnicotinamide; cationic drugs, xenobiotics, vitamins, neuro-transmitters, etc.) transporter (uni-porter)-1, Oct1. Cysteyl residues essential for transport and substrate binding have been identified (Sturm et al. 2007). Subtype-specific affinity of rat organic cation transporters rOCT1 and rOCT2 for corticosterone depends on three amino acids within the substrate binding region (Gorboulev et al. 2005). Differences in metformin and thiamine uptake between human and mouse Oct1 transporters have been demonstrated (Meyer et al. 2020). Methods for the quantification of organic cation transporters' mediated metformin uptake and its inhibition in cells have been developed (Bajraktari-Sylejmani et al. 2024).
Example: Oct1 of Rattus norvegicus (Q63089) [Animals]
Substrates: tetramethylammonium, 1-methylnicotinamide, xenobiotic, neurotransmitter, vitamin
Protein: Slc22a1 (Q63089) - Solute carrier family 22 member 1 - Rattus norvegicus (Rat) - 12 TMS - Basolateral cell membrane / Multi-pass membrane protein
PMIDs: 7990927, 9195965, 15489334, 8955087, 9703985, 9776363, 9808712, 10997918, 11502595, 11792693, 15122767, 16142924, 15640376, 16272756, 15829703, 16581093, 17567940, 17553914
Pfam: PF00083

2.A.1.19.2  The ergothionine/carnitine/hydroxyurea/organic zwitterion transporter, OCTN1 or SVOP (SLC22A4). It is upregulated in polycythemia vera hematopoietic stem and progenitor cells (Tan and Meier-Abt 2021). It is associated with rheumatoid arthritis (Barton et al., 2005). Acetylcholine is a physiological substrate, and its transport could be involved in nonneuronal cholinergic functions (Pochini et al. 2013). OCTN1 and OCTN2 are associated with several pathologies, such as inflammatory bowel disease, primary carnitine deficiency, diabetes, neurological disorders, and cancer. It transports TEA, and transoirts acetylcholine better than acetylcarnitine (Pochini et al. 2015). Molecular perturbations across several metabolite classes precede autism. The cyclic dipeptide cyclo-leucine-proline and the carnitine-related 5-aminovaleric acid betaine (5-AVAB) were associated with an increased probability for autism, independently of known prenatal and genetic risk factors. Analysis of genetic and dietary data in adults revealed that 5-AVAB was associated with increased habitual dietary intake of dairy and with variants near SLC22A4 and SLC22A5 coding for transmembrane carnitine transporter proteins involved in controlling intracellular carnitine levels (Ottosson et al. 2024). OCTN1 (SLC22A4) and OCTN2 (SLC22A5) play specific roles in inflammation. The link between these proteins and inflammation may be based on their link to some chronic inflammatory diseases such as asthma, Crohn's disease, and rheumatoid arthritis. These two transporters can mediate the transport of several compounds including carnitine, carnitine derivatives, acetylcholine, ergothioneine, and gut microbiota by-products, which have been specifically associated with inflammation for their anti- or proinflammatory action. Therefore, the absorption and distribution of these molecules rely on the presence of OCTN1 and OCTN2, whose expression is modulated by inflammatory cytokines and transcription factors typically activated by inflammation (Pochini et al. 2024).
Example: SLC22A4 (OCTN1) of Homo sapiens (O14546) [Animals]
Substrates: carnitinium, O-acetylcarnitinium, acetylcholine, ergothioneine, triethylammonium ion, hydroxyurea
Protein: SLC22A4 (O14546) - Solute carrier family 22 member 4 - Homo sapiens (Human) - 12 TMS - Membrane / Multi-pass membrane protein
PMIDs: 9426230, 15795384, 15372022, 15489334, 10215651, 14608356, 12436193, 15459889, 15107849
Pfam: PF00083

2.A.1.19.3  The polyspecific organic cation (L- and D-carnitine, butyryl-L-carnitine, acetyl carnitine, γ-butyro-betaine, glycinebetaine, β-lactam antibiotics with a quaternary nitrogen such as cephaloridine, and others):Na+ symporter, OCTN2 (SLC22A5). Carnitine is transporter with high affinity (2 - 20 μM0 (Ingoglia et al. 2015). Associated with Crohn''s disease (Barton et al., 2005) as well as primary carnitine deficiency. The protein is glycosylated on extracytoplasmic asparagines, and these residues are in a region important for function and turnover (Filippo et al. 2011). OCTN2 maintains the carnitine homeostasis, resulting from intestinal absorption, distribution to tissues, and renal excretion/reabsorption (Pochini et al. 2013). OCTN1 and OCTN2 are associated with several pathologies, such as inflammatory bowel disease, primary carnitine deficiency, diabetes, neurological disorders, and cancer. OCTN2 is activated in a process dependent on Caveolin1 (Q03135) which interacts directly with OCTN2 and by protein kinase C which does not phosphorylate OCTN2 directly (Czeredys et al. 2013). Cholesterol stimulates the cellular uptake of L-carnitine by the carnitine/organic cation transporter novel 2 (OCTN2) (Zhang et al. 2020). A dataset of OCTN2 variant functions and localization has been created, revealing important disease-causing mechanisms (Koleske et al. 2022). Primary carnitine deficiency (PCD) is caused by pathogenic variants of the SLC22A5 gene, which encodes a high affinity carnitine transporter. Carnitine is essential for the transport of acyl-CoA, produced from fatty acids, into the mitochondria where they are oxidised to produce energy (Khries et al. 2023). OctN2 transports doxorubicin (Yi et al. 2023). A novel pathogenic variant in the carnitine transporter gene, SLC22A5, is associated with metabolic carnitine deficiency and cardiomyopathy features (Jolfayi et al. 2024). Molecular perturbations across several metabolite classes precede autism. The cyclic dipeptide cyclo-leucine-proline and the carnitine-related 5-aminovaleric acid betaine (5-AVAB) were associated with an increased probability for autism, independently of known prenatal and genetic risk factors. Analysis of genetic and dietary data in adults revealed that 5-AVAB was associated with increased habitual dietary intake of dairy and with variants near SLC22A4 and SLC22A5 coding for transmembrane carnitine transporter proteins involved in controlling intracellular carnitine levels (Ottosson et al. 2024). OCTN1 (SLC22A4) and OCTN2 (SLC22A5) play specific roles in inflammation. The link between these proteins and inflammation may be based on their link to some chronic inflammatory diseases such as asthma, Crohn's disease, and rheumatoid arthritis. These two transporters can mediate the transport of several compounds including carnitine, carnitine derivatives, acetylcholine, ergothioneine, and gut microbiota by-products, which have been specifically associated with inflammation for their anti- or proinflammatory action. Therefore, the absorption and distribution of these molecules rely on the presence of OCTN1 and OCTN2, whose expression is modulated by inflammatory cytokines and transcription factors typically activated by inflammation (Pochini et al. 2024). Pancreatic ductal adenocarcinoma (PDAC), primarily originates from the exocrine cells of the pancreas. SLC transporters, [more than 450 proteins divided into 65 families] is integral to various cellular processes and represents a promising target in precision oncology (Cho et al. 2025). SLC22B5 is one of these as it is present in increased amounts in PDAC (Cho et al. 2025). Cholesterol stimulates the cellular uptake of L-carnitine by OCTN2 (Zhang et al. 2021). Sarcopenia, prevented by exercise, is a systemic skeletal muscle disease that seriously affects the health of the aged population. Mechanical stimulation induces Yap-mediated OCTN2 transcription to enhance carnitine metabolism in sarcopenia (Lu et al. 2025). Exercise
Example: SLC22A5 (OCTN2) of Homo sapiens [Animals]
Substrates: sodium(1+), O-butanoyl-L-carnitine, O-acetylcarnitine, carnitinium, glycine betaine, beta-lactam antibiotic, doxorubicin
Protein: SLC22A5 (O76082) - Organic cation/carnitine transporter 2 - Homo sapiens (Human) - 11 TMS - Membrane / Multi-pass membrane protein
OMIM: 212140, 266600, 603377
PMIDs: 9618255, 9685390, 9916797, 14702039, 15489334, 10454528, 19349973, 19690332, 10425211, 10480371, 10072434, 10545605, 10559218, 10612840, 10679939, 15107849, 16931768, 17509700, 15372022, 11058897, 11715001, 15617188, 15714519, 17126586, 20027113, 20574985, 20074989, 21922592
Pfam: PF00083

2.A.1.19.4  The polyspecific organic anion, cation and neutral molecule transporter, Oat1 (Slc22a6) (transports neutral compounds such as cardiac glycosides [i.e., ouabain] and steroids [i.e., aldosterone; cortisol; dexamethasone]; cationic compounds such as N-propylajmalinium, and anionic compounds such as p-aminohippurate, dicarboxylates, cyclic nucleotides, prostaglandins, urate, β-lactam antibiotics, nonsteroidal anti-inflammatory drugs, diuretics, bile salts and steroid conjugates [i.e., estrone-3-sulfate and estradiol-17-glucuronide]) transporter (H+ symporter or uniporter) Probably catalyzes organic anion (uptake):dicarboxylate (efflux) antiport in the basolateral membrane of kidney proximal tubules) (Eraly et al., 2003a,b). A 3-dimensional model of OAT1 has led to the identification of residues involved in differential transport of substrates such as p-aminohippurate and cidofovir (Perry et al., 2006). Oat1 transports many antiviral agents (Truong et al., 2008). The human orthologue (Q4U2R8; 563aas) has been shown to be a multispecific organic anion transporter on the basolateral membrane of the proximal tubule in human kidney (Hosoyamada et al. 1999). A substrate binding hinge domain is required for transport-related structural changes (Egenberger et al., 2012). Transports environmental toxins and clinically important drugs including anti-HIV therapeutics, anti-tumor drugs, antibiotics, anti-hypertensives, and anti-inflammatories (Duan et al., 2011). hOAT1 has two GXXXG motifs in TMSs 2 and 5 which play critical roles in stability (Duan et al., 2011). Both OAT1 and OAT3 of humans are inhibited by caffeic acid (Ki ~ 17 μM) (Uwai et al. 2011).
Example: Oat1 of Rattus norvegicus (O35956) [Animals]
Substrates: hydron, dicarboxylic acid dianion, benzylpenicillin(1-), cyclic nucleotide, beta-lactam antibiotic, bile acid, steroid, prajmalium, osmolyte, drug
Protein: Slc22a6 (O35956) - Solute carrier family 22 member 6 - Rattus norvegicus (Rat) - 11 TMS - Cell membrane / Multi-pass membrane protein
PMIDs: 9374486, 9228014, 15489334, 10462545, 15846473, 16338963, 17245393
Pfam: PF00083

2.A.1.19.5  The putative apical polyspecific organic cation transporter (cation:H+ or cation:cation antiporter), Oct2 (substrates include monoamine neurotransmitters such as dopamine, noradrenaline, adrenaline and 5-hydroxytryptamine) (Oct2 exhibits some properties of an ion channel with an inner diameter of ~4 Å. Selectivity: Cs+ > Rb+ > K+ > Na+ %u2248 Li+ (Schmitt and Koepsell, 2005)) Chloride dependent, but a single mutation (R466K) abolishes this dependency (Rizwan et al., 2007). Also transports ochratoxin (Rizwan et al., 2007) and cisplatin and oxaliplatin (Yonezama et al., 2006).
Example: Oct2 of Sus scrofa (O02713) [Animals]
Substrates: lithium(1+), sodium(1+), potassium(1+), rubidium(1+), caesium(1+), ochratoxin A, oxaliplatin, cisplatin
Protein: SLC22A2 (O02713) - Solute carrier family 22 member 2 - Sus scrofa (Pig) - 12 TMS - Membrane / Multi-pass membrane protein
PMIDs: 9099681
Pfam: PF00083

2.A.1.19.6  The polyspecific potential-sensitive organic cation uptake transporter, Oct3 (transport substrates include the neurotoxin 1-methyl-4-phenylpyridinium and monoamine neurotransmitters such as dopamine). Mediates paraquat (herbicide) neurotoxicity (Rappold et al., 2011). SLC22 transporters involved in drug elimination and organ distribution are polyspecific. The cryo-EM structure of SLC22A3 (OCT3) is available (Meyer-Tönnies and Tzvetkov 2023). OCT3 and MATE2 genetic polymorphisms can give rise to poor responses to metformin in type 2 diabetes mellitus (Naem et al. 2024).
Example: Oct3 of Rattus norvegicus (O88446) [Animals]
Substrates: N-methyl-4-phenylpyridinium, dopamine
Protein: Slc22a3 (O88446) - Solute carrier family 22 member 3 - Rattus norvegicus (Rat) - 12 TMS - Membrane / Multi-pass membrane protein
PMIDs: 9632645, 9830022
Pfam: PF00083

2.A.1.19.7  The polyspecific organic anion (and cation) (anions: p-aminohippurate, ochratoxin A, estrone sulfate, anionic drugs, anionic neurotransmitter metabolites; cation: cimetidine) transporter, Oat3 (slc22a8) (catalyzes organic anion (uptake): dicarboxylate (efflux) antiport in the basolateral membrane of the renal proximal tubule) (Eraly et al., 2003a,b); transports many antiviral agents (Truong et al., 2008).
Example: Oat3 of Rattus norvegicus (Q9R1U7) [Animals]
Substrates: dicarboxylic acid dianion, p-aminohippuric acid, ochratoxin A, cimetidine, estrone 3-sulfate
Protein: Slc22a8 (Q9R1U7) - Organic anion transporter 3 - Rattus norvegicus (Rat) - 11 TMS - Basolateral cell membrane / Multi-pass membrane protein
PMIDs: 10224140, 15489334, 11961115, 11861777, 12660303, 12684544, 12488248, 15292460, 15319347, 15389674, 15846470
Pfam: PF00083

2.A.1.19.8  The human organic cation transporter, SLC22A17. The rat orthologue may be inactive (Bennett et al. 2011). It is also the cell surface receptor for Lipocalin-2 (LCN2) that plays a key role in iron homeostasis and transport. It is able to bind iron-LCN2, followed by internalization and release of iron, thereby increasing intracellular iron concentration and leading to inhibition of apoptosis (Cabedo Martinez et al. 2016). It also binds iron-free LCN2, followed by internalization and its association with an intracellular siderophore, leading to iron chelation and iron transfer to the extracellular medium, thereby reducing intracellular iron concentrations and resulting in apoptosis. The SLC22A17/lipocalin-2 receptor plays a role in renal endocytosis of proteins involved in metalloproteins, particularly on iron- and cadmium-binding proteins (Thévenod et al. 2023). Other renal functions of SLC22A17 include its contribution to osmotic stress adaptation, protection against urinary tract infection, and renal carcinogenesis.
Example: SLC22A17 of Homo sapiens [Animals]
Substrates: organic cation, Fe(III)-complexed siderophore
Protein: SLC22A17 (Q8WUG5) - Solute carrier family 22 member 17 - Homo sapiens (Human) - 11 TMS - Cell membrane / Multi-pass membrane protein
PMIDs: 17253959, 12508121, 15489334, 16377569, 19229297
Pfam: PF00083

2.A.1.19.9  The osteosclerosis protein, Roct (organic anion transporter 3, Oat3) (Slc22a8) (catalyzes organic anion (uptake):di-carboxylate (efflux) antiport in the basolateral membrane of the renal proximal tubule) (Eraly et al., 2003a,b); transports glutathione and many antiviral agents (Truong et al., 2008). It is a multispecific drug transporter, critical for the renal handling of common drugs (e.g, antibiotics, antivirals, diuretics) and toxins. Probably handles hydroxylated and glucouronidated metabolites, consistent with the "remote sensing and signaling hypothesis" (Wu et al. 2013). It may also handle dietary flavonoids and antioxidants.
Example: Roct (Oat3) of Mus musculus (O88909) [Animals]
Substrates: dicarboxylic acid dianion, glutathione, flavonoid, antiviral agent, drug
Protein: Slc22a8 (O88909) - Organic anion transporter 3 - Mus musculus (Mouse) - 11 TMS - Basolateral cell membrane / Multi-pass membrane protein
PMIDs: 10087192, 16141072, 15489334, 12011098, 15075193, 15100168
Pfam: PF00083

2.A.1.19.10  The apical proximal tubular kidney/placenta organic anion transporter 4, Oat4 (Slc22a11) (transports estrone sulfate (Km = 1 µM), dehydroepiandrosterone sulfate (Km = 60µM), many anionic drugs, diuretics, bile salts, urate and ochratoxin A). Catalyzes Na+-independent efflux, possibly using glutamate as a counter anion in an exchange reaction, especially in the placenta (Lofthouse et al. 2015). Functions in renal urate reabsorption (Prestin et al. 2014). Chlorine decreases the expression of the gene encoding this transporter (Suman et al. 2023). hOAT4 is mainly expressed in the kidney and placenta, and is essential for the disposition of numerous drugs, toxins, and endogenous substances. It is regulated by insulin-like growth factor and portein kinase B (Yu et al. 2023). FRα and multiple transporters such as PCFT, RFC, OAT4, and OATPs are likely involved in the uptake of methotraxate (MTX), whereas MDR1 and BCRP are implicated in the efflux of MTX from choriocarcinoma cells (Bai et al. 2024).
Example: SLC22A11 (Oat4) of Homo sapiens [Animals]
Substrates: sodium(1+), glutamate(2-), ochratoxin A, estrone 3-sulfate, dehydroepiandrosterone sulfate, bile acid, 7,9-dihydro-1H-purine-2,6,8(3H)-trione, osmolyte
Protein: SLC22A11 (Q9NSA0) - Solute carrier family 22 member 11 - Homo sapiens (Human) - 11 TMS - Cell membrane / Multi-pass membrane protein
OMIM: 607097
PMIDs: 10660625, 14702039, 16554811, 15489334, 15291761, 15102942, 15576633
Pfam: PF00083

2.A.1.19.11  The apical proximal tubular renal urate:anion exchanger, URAT1 (Slc22a12). Catalyzes Na+-independent anion efflux (secretion) and reabsorption (Eraly et al., 2003a,b; Anzai and Endou, 2011; Prestin et al. 2014) Regulated by the PDZK1 protein; Anzai et al., 2004). Also transports orotate, a precursor of pyrimidine biosynthesis (Miura et al., 2011). Mutations in URAT1 cause hereditary renal hypouricemia/gaut. Residues involved in urea and inhibitor binding have been identified (Tan et al. 2016). Mutations can cause renal hypouricemia (RHUC), a heterogeneous genetic disorder that is characterized by decreased serum uric acid concentrations and increased fractional excretion of uric acid (Zhou et al. 2018; Kaynar et al. 2022). Mutation in transmembrane domain 8 of the human urate transporter 1 (residue K393) disrupts uric acid recognition and transport (Lan et al. 2022). Pathogenic variants of SLC22A12 (URAT1) and SLC2A9 (GLUT9) can give rise to renal hypouricemia (Perdomo-Ramirez et al. 2023). Biphenyl carboxylic acid derivatives are potent URAT1 inhibitors (Hou et al. 2023). Developing dual-target inhibitors of NLRP3 inflammasomes and URAT1 is a feasible strategy for the treatment of gouty arthritis (Sun et al. 2025).
Example: URAT1/SLC22A12 of Homo sapiens [Animals]
Substrates: anion, orotate, 7,9-dihydro-1H-purine-2,6,8(3H)-trione
Protein: SLC22A12 (Q96S37) - Solute carrier family 22 member 12 - Homo sapiens (Human) - 11 TMS - Cell membrane / Multi-pass membrane protein
OMIM: 220150, 607096
PMIDs: 12024214, 12975309, 16554811, 15489334, 16837472, 14531806, 15304510, 14694169, 15327384, 15634722, 15912381, 16385546
Pfam: PF07690

2.A.1.19.12  The high affinity L-carnitine transporter, CT2, present in the luminal membranes of epididymal epithelia and Sertoli cells of the testis (Enomoto et al., 2002b). It also catalyzes uptake of the anticancer polyamine analogue, bleomycin-A5 (Aouida et al. 2010). Carnitine transport and metabolism have been reviewed (Nałęcz and Nałęcz 2017). SLC22A16 (CG6126) transports ergothioneine (Zhang et al. 2021).
Example: SLC22A16 of Homo sapiens [Animals]
Substrates: carnitine, (R)-carnitine
Protein: SLC22A16 (Q86VW1) - Solute carrier family 22 member 16 - Homo sapiens (Human) - 12 TMS - Membrane / Multi-pass membrane protein
OMIM: 608276
PMIDs: 12372408, 12384147, 12089149, 15963465, 14574404, 15489334, 14702039, 17197897, 17581421
Pfam: PF00083

2.A.1.19.13  The organic cation transporter, Oct1 (transports L-carnitine; expressed in vascular tissues of various organs and at sites of lateral root formation) (Lelandais-Briere et al, 2007). It also transports spermine and other polyamines and is induced by them (Sagor et al. 2016). It protects against the polyamine, cadaverine, which affects root length (Strohm et al. 2015).
Example: Oct1 of Arabidopsis thaliana (Q9CAT6) [Plants]
Substrates: carnitine, (R)-carnitine
Protein: OCT1 (Q9CAT6) - Organic cation/carnitine transporter 1 - Arabidopsis thaliana (Mouse-ear cress) - 13 TMS - Cell membrane / Multi-pass membrane protein
PMIDs: 11130712
Pfam: PF00083

2.A.1.19.14  Brush border glycosylated urate (Km= 1.2 mM) tranporter, RST. Orthologous to the human URAT1. Inhibited by 50 μM benzbromarone, 1 mM probenecid and 10 mM lactate which may also be transported and trans-stimulate urate uptake. May be orthologous to 2.A.1.19.11 as well (Hosoyamada et al., 2004). Involved in urate absorption across the apical membrane, but probably not the primary route (Eraly et al. 2008; Prestin et al. 2014).
Example: RST/Slc22a12 of Mus musculus (Q8CFZ5) [Animals]
Substrates: lactate, probenecid, 7,9-dihydro-1H-purine-2,6,8(3H)-trione
Protein: Slc22a12 (Q8CFZ5) - Solute carrier family 22 member 12 - Mus musculus (Mouse) - 11 TMS - Cell membrane / Multi-pass membrane protein
PMIDs: 9409754, 15489334, 14747372
Pfam: PF00083

2.A.1.19.15  The liver multispecific organic anion transporter, NLT or OAT2. Transports salicylate, KM=90µM, acetylsalicylate, prostaglandin E2, dicarboxylate, p-aminohippurate, etc. (Sekine et al., 1998)
Example: NLT of Rattus norvegicus (Q63314) [Animals]
Substrates: dicarboxylic acid dianion, salicylate, p-aminohippuric acid, acetylsalicylic acid, prostaglandin E2
Protein: Slc22a7 (Q5RLM2) - Solute carrier family 22 member 7 - Rattus norvegicus (Rat) - 12 TMS - Basolateral cell membrane / Multi-pass membrane protein
PMIDs: 8056831, 9650585, 11504818, 15900017
Pfam: PF00083

2.A.1.19.16  The organic anion transporter, Oat6 or SLC22a20 of 556 aas and 12 TMSs. Binding and transport rates for 40 anionic substrates have been studied and compared with those for Oat1 (TC# 1.A.1.19.4) (Kaler et al., 2007). Oat6 transports many antiviral agents (Truong et al., 2008). It can bind odorants and is present in the mouse olfactory mucosa; it has been proposed to be an odorant receptor and/or odorant transporter (Wu et al. 2015). Mouse OAT6 is expressed predominantly in olfactory mucosa but not in kidney or brain (Monte et al. 2004).
Example: Oat6 of Mus musculus (Q80UJ1) [Animals]
Substrates: organic anion, antiviral agent
Protein: Slc22a20 (Q80UJ1) - Solute carrier family 22 member 20 - Mus musculus (Mouse) - 11 TMS - Membrane / Multi-pass membrane protein
PMIDs: 15489334, 15369770, 16478971, 17094945, 17553798, 18174163
Pfam: PF00083

2.A.1.19.17  Kidney organic cation transporter-like 3 ORCTL-3 (OAT10; SLC22A13; Like-3) (Bahn et al., 2008) (transports nicotinate, p-aminohippurate and urate; KM=20-40 mμM) via exchange for lactate). Activated by tumorigeneic mutations in this antitumor gene to promote apoptosis (AbuAli and Grimm 2014). Functions in urate reabsorption (Prestin et al. 2014). Substrate binding and lipid-mediated allostery in the human organic anion transporter 1 have been examined at the atomic-scale (Janaszkiewicz et al. 2023).
Example: SLC22A13 of Homo sapiens [Animals]
Substrates: lactate, nicotinate, p-aminohippuric acid, 7,9-dihydro-1H-purine-2,6,8(3H)-trione
Protein: SLC22A13 (Q9Y226) - Solute carrier family 22 member 13 - Homo sapiens (Human) - 12 TMS - Membrane / Multi-pass membrane protein
OMIM: 604047
PMIDs: 10072596, 10231028, 14702039, 15489334
Pfam: PF00083

2.A.1.19.18  Oranic anion transporter, Oat7 (exchanges sulfate conjugates (steroids) and other anions for butyrate) (Shin et al., 2007). SLC22A9 and SLC29A2 are transporters mediating cellular uptake of 3,5,3'-Triiodothyroacetic acid (TRIAC), a T3-receptor agonist pharmacologically used in patients to mitigate T3 resistance. SLC22A9 encodes the organic anion transporter 7 (OAT7), a sodium-independent organic anion transporter expressed in the plasma membrane in brain, pituitary, liver, and other organs. Competition with the SLC22A9/OAT7 substrate estrone-3-sulfate reduced 125I-TRIAC uptake. SLC29A2 encodes the equilibrative nucleoside transporter 2 (ENT2), which is ubiquitously expressed, including the pituitary and brain. Coincubation with the SLC29A2/ENT2 inhibitor nitrobenzyl-6-thioinosine reduced 125I-TRIAC uptake. Moreover, ABCD1, an ATP-dependent peroxisomal pump, was identified as a 125I-TRIAC exporter in transfected MDCK1 cells (Becker et al. 2024).
Example: SLC22A9 of Homo sapiens [Animals]
Substrates: butyrate, estrone 3-sulfate, steroid
Protein: SLC22A9 (Q8IVM8) - Organic anion transporter 7 - Homo sapiens (Human) - 12 TMS - Membrane / Multi-pass membrane protein
OMIM: 607579
PMIDs: 14702039, 16554811, 15489334, 11327718, 16959974
Pfam: PF07690

2.A.1.19.19  The rat kidney basolateral potential-driven symport carrier, Oct2 (transports tetraethylammonium and many other organic cations) (Sweet and Pritchard 1999). A cysteyl residue critical for substrate binding and transport has been identified (Sturm et al. 2007). Subtype-specific affinity of rat organic cation transporters rOCT1 and rOCT2 for corticosterone depends on three amino acids within the substrate binding region (Gorboulev et al. 2005).
Example: Oct2 of Rattus norvegicus (Q9R0W2) [animals]
Substrates: tetraethylammonium, organic cation
Protein: Slc22a2 (Q9R0W2) - Solute carrier family 22 member 2 - Rattus norvegicus (Rat) - 12 TMS - Membrane / Multi-pass membrane protein
PMIDs: 8702418, 9260930, 10385678, 9812985, 10812069, 11083459, 16242669, 16272756, 16006492, 17567940, 17582384, 18180268
Pfam: PF00083

2.A.1.19.20  Prostaglandin (PGE2, PGE2α, and PGD(2)) -specific organic anion transporter. Exhibits Na+ -independent and saturable transport. Shows narrow substrate selectivity and high affinity (Shiraya et al., 2010).
Example: Slc22a22 (OAT-PG) of Mus musculus (Q8R0S9) [Animals]
Substrates: prostaglandin A2(1-), prostaglandin E2, prostaglandin E2
Protein: Slc22a22 (Q8R0S9) - Solute carrier family 22 member 22 - Mus musculus (Mouse) - 11 TMS
PMIDs: 15489334, 12040188, 20448048, 10349636, 16141073, 11042159, 11076861
Pfam: PF07690

2.A.1.19.21  solute carrier family 22, member 24
Example: SLC22A24 of Homo sapiens [Animals]
Protein: SLC22A24 (C9JC66) - Steroid transmembrane transporter SLC22A24 - Homo sapiens (Human) - 12 TMS

2.A.1.19.22  solute carrier family 22, member 14, Slc22a14, is crucial for sperm motility and male fertility in mice. It is expressed specifically in male germ cells, and mice lacking the Slc22a14 gene show severe male infertility as well as sperm morphological changes (Maruyama et al. 2016).
Example: SLC22A14 of Homo sapiens [Animals]
Protein: SLC22A14 (Q9Y267) - Solute carrier family 22 member 14 - Homo sapiens (Human) - 12 TMS - Membrane / Multi-pass membrane protein
PMIDs: 10072596, 10231028, 14702039, 16641997, 15489334
Pfam: PF00083

2.A.1.19.23  solute carrier family 22, member 31
Example: SLC22A31 of Homo sapiens [Animals]
Protein: SLC22A31 (A6NKX4) - Putative solute carrier family 22 member 31 - Homo sapiens (Human) - 12 TMS - Membrane / Multi-pass membrane protein
PMIDs: 15616553
Pfam: PF00083

2.A.1.19.24  Solute carrier family 22 member 3 (Extraneuronal monoamine transporter) (EMT) (Organic cation transporter 3) of 556 aas and 12 TMSs. Induction of astrocytic Slc22a3 (EMT) regulates sensory processing through histone serotonylation (Sardar et al. 2023).
Example: SLC22A3 of Homo sapiens [Animals]
Substrates: monoamine molecular messenger
Protein: SLC22A3 (O75751) - Solute carrier family 22 member 3 - Homo sapiens (Human) - 12 TMS - Membrane / Multi-pass membrane protein
PMIDs: 10196521, 9933568, 10966924
Pfam: PF07690

2.A.1.19.25  Solute carrier family 22 member 7 (liver transporter) (Organic anion transporter 2) (hOAT2), transports cyclic nucleotodes and the anti-viral drug, acyclovir (Dahlin et al. 2013). Expressed mostly in liver, but also in kidney, brain and red blood cells (Sager et al. 2018). slc22 transporter homologs in flies, worms, and humans clarify the phylogeny of organic anion (OATs) and cation (OCTs) transporters (Eraly et al. 2004).
Example: SLC22A7 of Homo sapiens [Animals]
Substrates: organic anion, acyclovir
Protein: SLC22A7 (Q9Y694) - Solute carrier family 22 member 7 - Homo sapiens (Human) - 12 TMS - Basolateral cell membrane / Multi-pass membrane protein
PMIDs: 14702039, 14574404, 15489334, 11327718, 12023506, 11907186, 11855680, 15901346, 19159218
Pfam: PF07690

2.A.1.19.26  SLC22 OAT ortholog, Multispecific anion transporter, oat-1 (George et al. 1999)
Example: oat-1 of Caenorhabditis elegans [Animals]
Substrates: anion, folate(2-), p-aminohippuric acid, furosemide, probenecid, indometacin, benzylpenicillin
Protein: oat-1 (G5EDU0) - Multispecific organic anion transporter - Caenorhabditis elegans - 12 TMS

2.A.1.19.27  Solute carrier family 22 member 10 (Organic anion transporter 5)
Example: SLC22A10 of Homo sapiens [Animals]
Substrates: monocarboxylic acid anion
Protein: SLC22A10 (Q63ZE4) - Solute carrier family 22 member 10 - Homo sapiens (Human) - 12 TMS - Membrane / Multi-pass membrane protein
PMIDs: 16554811, 11327718, 12372408
Pfam: PF00083

2.A.1.19.28  Solute carrier family 22 member 23. The rat orthologue may be inactive (Bennett et al. 2011). Human SLC22A23 is expressed in many tissues including brain (brain organic cation transporter (BOCT2) (Bennett et al. 2011).
Example: SLC22A23 of Homo sapiens [Animals]
Protein: SLC22A23 (A1A5C7) - Solute carrier family 22 member 23 - Homo sapiens (Human) - 12 TMS - Membrane / Multi-pass membrane protein
PMIDs: 14574404, 15489334, 14702039, 17714910
Pfam: PF00083

2.A.1.19.29  Solute carrier family 22 member 1 (Organic cation transporter 1) (hOCT1). May be a primary polyamine uptake porter (Abdulhussein and Wallace 2013). Amino acids in TMS1 confer major functional differences between human and mouse orthologs of the polyspecific membrane transporter, OCT1. Reduced function alleles of OCT1 associate significantly with high LDL cholesterol levels (Yee et al. 2023). Structures provided atomic-level insight into the dynamic metformin transfer process via hOCT1 and the mechanism by which spironolactone inhibits it. A 'YER' motif critical for the conformational flexibility of hOCT1 and likely other SLC22 family transporters has been identified (Zhang et al. 2024). This system is inhibited by various canabis products (Anderson et al. 2022). Substrate-specific inhibition of OCT1 has been revealed using a multisubstrate drug cocktail (Rönnpagel et al. 2025). Ergothioneine (EGT) is a thiol-based antioxidant synthesized by certain fungal and bacterial species that is prevalent in the human diet (Seminara and Hatzios 2025). Cidofovir, levocetirizine, and ergothioneine are selective substrates of the organic anion transporter (OAT) 1, 4, and organic cation/carnitine transporter 1, respectively (Tsang et al. 2025). Nicotinic acid was transported by OAT2, but also by OAT1 and 3, though to a lesser extent. Probenecid did not selectively inhibit OAT1/3-mediated uptake of nicotinic acid, but quercetin did, allowing selective measurement of OAT2 activity. Nicotinic acid was also transported by the endogenous monocarboxylate transporter 1 in HEK293 cells. Glycochenodeoxycholic acid sulfate was transported by OAT3 and multidrug resistance-associated protein 2 (MRP2), with MRP2 selectively inhibited by cyclosporine A, allowing selective measurement of OAT3 activity. Atenolol was transported by organic cation transporter 2 and multidrug and toxin extrusion proteins 1 and 2-K, with multidrug and toxin extrusion proteins activity selectively inhibited by mitoxantrone (Tsang et al. 2025).
Example: SLC22A1 of Homo sapiens [Animals]
Substrates: amino acid, polyamine
Protein: SLC22A1 (O15245) - Solute carrier family 22 member 1 - Homo sapiens (Human) - 12 TMS - Basolateral cell membrane / Multi-pass membrane protein
PMIDs: 9260930, 9187257, 11388889, 14702039, 14574404, 15489334, 9655880, 11408531, 15389554, 16263091, 16272756, 16436500, 16581093, 17635184, 12439218, 12719534, 14697261, 15499200
Pfam: PF00083

2.A.1.19.30  Solute carrier family 22 member 2 (Organic cation transporter 2) (hOCT2). Oct2 is a low affinity high efficiency choline transporter, enriched in synaptic vesicles of cholinergic neurons (Nakata et al. 2013). May also transport peptides and peptide derivatives (Volková et al. 2015). It also transports L-carnitine (Adeva-Andany et al. 2017). OCT2 is a multispecific transporter with cholesterol-dependent allosteric features. The role of cholesterol recognition/interaction amino acid consensus sequences (CRAC and CARC) in the allosteric binding to 1-methyl-4-phenylpyridinium (MPP+) has been reported (Sutter et al. 2021). Comparisons of the inhibitory potential of elacridar and imazalil on metformin uptake with that on MPP uptake revealed substrate-dependent differences in hOCT2 and mOct2 for both inhibitors (Kuehne et al. 2022). This system is inhibited by various canabis products (Anderson et al. 2022).
Example: SLC22A2 or Oct2 of Homo sapiens [Animals]
Protein: SLC22A2 (O15244) - Solute carrier family 22 member 2 - Homo sapiens (Human) - 12 TMS - Membrane / Multi-pass membrane protein
PMIDs: 9260930, 12089365, 14702039, 14574404, 15489334, 10942111, 9687576, 11758759, 11912245, 12538837, 15496291, 16314463, 16272756, 16006492, 15783073, 16394027, 16951202, 17072098, 16914559, 17582384, 17393420, 12142729, 17111267
Pfam: PF00083